Organism: Mus musculus

Receptors in cell-cell communication lists:
Ltb4r1: listed by CellChatDB v2; 12oxoLTB4 signalling; non-protein signaling; PMID 33037399
Ltb4r2 (Leukotriene B4 receptor 2): listed by CellChatDB v2; 12oxoLTB5 signalling; non-protein signaling; PMID 33037400

Ligand: 12oxoLTB4 (made or released through Ptgr1)